MNXR139731: arsenite:cytochrome c oxidoreductase

Reaction: arsenite(3-) (MNXM1092581) + 2 Ferricytochrome c (MNXM731952) + H2O (WATER) = arsenate (MNXM1137656) + H(+) (MNXM1) + 2 Ferrocytochrome c (MNXM731957)
Mass and charge balanced.
EC numbers: 1.20.2.1 (arsenate reductase (cytochrome c)); 1.20.9.1 (arsenate reductase (azurin))

The same reaction in each source database:
- KEGG R09787 (arsenite:cytochrome c oxidoreductase): Arsenite + H2O + 2 Ferricytochrome c <=> Arsenate ion + 2 Ferrocytochrome c + 2 H+
